TAF12
Organism: Homo sapiens
Modification: acetylation
Protein name: Transcription initiation factor TFIID subunit 12

Substrates and sites (the sources may list a subunit or partner of the modifying enzyme):
- H3-3B: Lys10 [SIGNOR; PMID 34811519]; Lys15 [SIGNOR; PMID 34811519]
- H3-4: Lys10 [SIGNOR; PMID 34811519]; Lys15 [SIGNOR; PMID 34811519]
- H3-5: Lys10 [SIGNOR; PMID 34811519]; Lys15 [SIGNOR; PMID 34811519]
- H3-7: Lys10 [SIGNOR; PMID 34811519]; Lys15 [SIGNOR; PMID 34811519]
- H3C13: Lys10 [SIGNOR; PMID 34811519]; Lys15 [SIGNOR; PMID 34811519]
- H3C3: Lys10 [SIGNOR; PMID 34811519]; Lys15 [SIGNOR; PMID 34811519]
- H3Y1: Lys10 [SIGNOR; PMID 34811519]
- H3Y2: Lys10 [SIGNOR; PMID 34811519]